# Transmembrane (part 1 of 2)
Organism: Homo sapiens
Source: UniProt keyword, keyword

Members (5227):
113, A3GALT2, A4GALT, A4GNT, A6NDX4, A6NNC1, A8MWL6, AADAC, AADACL4, AATK, ABCA1, ABCA10, ABCA12, ABCA13, ABCA2, ABCA3, ABCA4, ABCA5, ABCA6, ABCA7, ABCA8, ABCA9, ABCB1, ABCB10, ABCB11, ABCB4, ABCB5, ABCB6, ABCB7, ABCB8, ABCB9, ABCC1, ABCC10, ABCC11, ABCC12, ABCC2, ABCC3, ABCC4, ABCC5, ABCC6, ABCC8, ABCC9, ABCD1, ABCD2, ABCD3, ABCD4, ABCG1, ABCG2, ABCG4, ABCG5
ABCG8, ABHD1, ABHD12, ABHD13, ABHD14A, ABHD16A, ABHD2, ABHD3, ABHD6, ABO, ABTB3, ACBD5, ACE, ACE2, ACER1, ACER2, ACER3, ACKR1, ACKR2, ACKR3, ACKR4, ACP2, ACP4, ACSL1, ACSL3, ACSL4, ACSL5, ACSL6, ACVR1, ACVR1B, ACVR1C, ACVR2A, ACVR2B, ACVRL1, ADAM10, ADAM11, ADAM12, ADAM15, ADAM17, ADAM18, ADAM19, ADAM2, ADAM20, ADAM21, ADAM22, ADAM23, ADAM28, ADAM29, ADAM30, ADAM32
ADAM33, ADAM7, ADAM8, ADAM9, ADCK2, ADCK5, ADCY1, ADCY2, ADCY3, ADCY4, ADCY5, ADCY6, ADCY7, ADCY8, ADCY9, ADCYAP1R1, ADGRA1, ADGRA2, ADGRA3, ADGRB1, ADGRB2, ADGRB3, ADGRD1, ADGRD2, ADGRE1, ADGRE2, ADGRE3, ADGRE4P, ADGRE5, ADGRF1, ADGRF2P, ADGRF3, ADGRF4, ADGRF5, ADGRG1, ADGRG2, ADGRG3, ADGRG4, ADGRG5, ADGRG6, ADGRG7, ADGRL1, ADGRL2, ADGRL3, ADGRL4, ADGRV1, ADIG, ADIPOR1, ADIPOR2, ADORA1
ADORA2A, ADORA2B, ADORA3, ADRA1A, ADRA1B, ADRA1D, ADRA2A, ADRA2B, ADRA2C, ADRB1, ADRB2, ADRB3, ADTRP, AFG3L2, AGER, AGMO, AGPAT1, AGPAT2, AGPAT3, AGPAT4, AGPAT5, AGRN, AGTR1, AGTR2, AGTRAP, AIFM2, AIG1, AJAP1, AKAP1, ALCAM, ALDH3A2, ALG1, ALG10, ALG10B, ALG11, ALG12, ALG14, ALG2, ALG3, ALG5, ALG6, ALG8, ALG9, ALK, ALOX5AP, ALPP, AMFR, AMHR2, AMIGO1, AMIGO2
AMIGO3, AMN, ANKAR, ANKH, ANKLE2, ANKRD46, ANO1, ANO10, ANO2, ANO3, ANO4, ANO5, ANO6, ANO7, ANO8, ANO9, ANPEP, ANTKMT, ANTXR1, ANTXR2, ANTXRL, AOC2, AOC3, APCDD1, APCDD1L, APH1A, APH1B, APLNR, APLP1, APLP2, APMAP, APOLD1, APOO, APOOL, APP, APRG1, AQP1, AQP10, AQP11, AQP12A, AQP12B, AQP2, AQP3, AQP4, AQP5, AQP6, AQP7, AQP7B, AQP8, AQP9
ARB2BP, AREG, ARFGEF3, ARIH2OS, ARL6IP1, ARL6IP5, ARL6IP6, ARLN, ARMC10, ARMCX1, ARMCX2, ARMCX3, ARMCX4, ARMCX6, ARMH3, ARMH4, ARSH, ARV1, ASAH2, ASGR1, ASGR2, ASIC1, ASIC2, ASIC3, ASIC4, ASIC5, ASPH, ASPHD1, ASPHD2, ASPRV1, ASTN1, ASTN2, ATAD1, ATAD3A, ATF6, ATF6B, ATG9A, ATG9B, ATL1, ATL2, ATL3, ATP10A, ATP10B, ATP10D, ATP11A, ATP11B, ATP11C, ATP12A, ATP13A1, ATP13A2
ATP13A3, ATP13A4, ATP13A5, ATP1A1, ATP1A2, ATP1A3, ATP1A4, ATP1B1, ATP1B2, ATP1B3, ATP1B4, ATP2A1, ATP2A2, ATP2A3, ATP2B1, ATP2B2, ATP2B3, ATP2B4, ATP2C1, ATP2C2, ATP4A, ATP4B, ATP5MC1, ATP5MC2, ATP5MC3, ATP5MF, ATP5MJ, ATP5MK, ATP6AP1, ATP6AP1L, ATP6AP2, ATP6V0A1, ATP6V0A2, ATP6V0A4, ATP6V0B, ATP6V0C, ATP6V0E1, ATP6V0E2, ATP7A, ATP7B, ATP8A1, ATP8A2, ATP8B1, ATP8B2, ATP8B3, ATP8B4, ATP9A, ATP9B, ATPSCKMT, ATRAID
ATRN, ATRNL1, AVL9, AVPR1A, AVPR1B, AVPR2, AWAT1, AWAT2, AXL, B3GALNT1, B3GALNT2, B3GALT1, B3GALT2, B3GALT4, B3GALT5, B3GALT6, B3GALT9, B3GAT1, B3GAT2, B3GAT3, B3GLCT, B3GNT2, B3GNT3, B3GNT4, B3GNT5, B3GNT6, B3GNT7, B3GNT8, B3GNT9, B4GALNT1, B4GALNT2, B4GALNT3, B4GALNT4, B4GALT1, B4GALT2, B4GALT3, B4GALT4, B4GALT5, B4GALT6, B4GALT7, B4GAT1, BACE1, BACE2, BAK1, BAMBI, BAX, BCAM, BCAP29, BCAP31, BCL2
BCL2L1, BCL2L10, BCL2L13, BCS1L, BDKRB1, BDKRB2, BEAN1, BEST1, BEST2, BEST3, BEST4, BET1, BET1L, BFAR, BIK, BLCAP, BLTP1, BMPR1A, BMPR1B, BMPR2, BNIP1, BNIP3, BNIP3L, BOC, BOK, BPNT2, BRI3, BRI3BP, BRICD5, BRS3, BSCL2, BSG, BSND, BST2, BTC, BTLA, BTN1A1, BTN2A1, BTN2A2, BTN2A3P, BTN3A1, BTN3A2, BTN3A3, BTNL10P, BTNL2, BTNL3, BTNL8, BTNL9, C10orf105, C11orf24
C11orf87, C14orf132, C16orf54, C17orf78, C18orf15, C19orf12, C19orf18, C1GALT1, C1GALT1C1, C1GALT1C1L, C1orf115, C1orf159, C1orf162, C1orf185, C1orf210, C1orf43, C20orf141, C2CD2, C2CD2L, C2orf74, C2orf92, C3AR1, C3orf18, C3orf20, C3orf33, C3orf80, C5AR1, C5AR2, C6, C6orf50, C6orf89, C8A, C8B, C9, C9JQL5, C9orf57, CA12, CA14, CA9, CABP7, CACFD1, CACHD1, CACNA1A, CACNA1B, CACNA1C, CACNA1D, CACNA1E, CACNA1F, CACNA1G, CACNA1H
CACNA1I, CACNA1S, CACNA2D1, CACNA2D2, CACNA2D3, CACNA2D4, CACNG1, CACNG2, CACNG3, CACNG4, CACNG5, CACNG6, CACNG7, CACNG8, CADM1, CADM2, CADM3, CADM4, CALCR, CALCRL, CALHM1, CALHM2, CALHM3, CALHM4, CALHM5, CALHM6, CALN1, CALY, CAMLG, CANT1, CANX, CARD19, CASD1, CASR, CATSPER1, CATSPER2, CATSPER3, CATSPER4, CATSPERB, CATSPERD, CATSPERE, CATSPERG, CBARP, CCDC107, CCDC136, CCDC163, CCDC167, CCDC168, CCDC188, CCDC25
CCDC47, CCDC51, CCDC90B, CCKAR, CCKBR, CCPG1, CCR1, CCR10, CCR2, CCR3, CCR4, CCR5, CCR6, CCR7, CCR8, CCR9, CCRL2, CD101, CD151, CD163, CD163L1, CD164, CD164L2, CD180, CD19, CD1A, CD1B, CD1C, CD1D, CD1E, CD2, CD200, CD200R1, CD200R1L, CD207, CD209, CD22, CD226, CD244, CD247, CD248, CD27, CD274, CD276, CD28, CD300A, CD300C, CD300E, CD300H, CD300LB
CD300LD, CD300LF, CD300LG, CD302, CD320, CD33, CD34, CD36, CD37, CD38, CD3D, CD3E, CD3G, CD4, CD40, CD40LG, CD44, CD46, CD47, CD5, CD53, CD58, CD6, CD63, CD68, CD69, CD7, CD70, CD72, CD74, CD79A, CD79B, CD80, CD81, CD82, CD83, CD84, CD86, CD8A, CD8B, CD8B2, CD9, CD93, CD96, CD99, CD99L2, CDAN1, CDC14C, CDCP1, CDCP2
CDH1, CDH10, CDH11, CDH12, CDH15, CDH16, CDH17, CDH18, CDH19, CDH2, CDH20, CDH22, CDH23, CDH24, CDH26, CDH3, CDH4, CDH5, CDH6, CDH7, CDH8, CDH9, CDHR1, CDHR2, CDHR3, CDHR4, CDHR5, CDIPT, CDKAL1, CDON, CDRT15L2, CDS1, CDS2, CEACAM1, CEACAM19, CEACAM20, CEACAM21, CEACAM3, CEACAM4, CEBPZOS, CELSR1, CELSR2, CELSR3, CEMIP2, CEND1, CEPT1, CERS1, CERS2, CERS3, CERS4
CERS5, CERS6, CFAP65, CFAP95, CFTR, CH25H, CHL1, CHODL, CHPF, CHPF2, CHPT1, CHRFAM7A, CHRM1, CHRM2, CHRM3, CHRM4, CHRM5, CHRNA1, CHRNA10, CHRNA2, CHRNA3, CHRNA4, CHRNA5, CHRNA6, CHRNA7, CHRNA9, CHRNB1, CHRNB2, CHRNB3, CHRNB4, CHRND, CHRNE, CHRNG, CHST1, CHST10, CHST11, CHST12, CHST13, CHST14, CHST15, CHST2, CHST3, CHST4, CHST5, CHST6, CHST7, CHST8, CHST9, CHSY1, CHSY3
CIROP, CISD1, CISD2, CIST1, CKAP4, CKLF, CLCA2, CLCA4, CLCC1, CLCN1, CLCN2, CLCN3, CLCN4, CLCN5, CLCN6, CLCN7, CLCNKA, CLCNKB, CLDN1, CLDN10, CLDN11, CLDN12, CLDN14, CLDN15, CLDN16, CLDN17, CLDN18, CLDN19, CLDN2, CLDN20, CLDN22, CLDN23, CLDN24, CLDN25, CLDN3, CLDN34, CLDN4, CLDN5, CLDN6, CLDN7, CLDN8, CLDN9, CLDND1, CLDND2, CLEC10A, CLEC12A, CLEC12B, CLEC14A, CLEC17A, CLEC1A
CLEC1B, CLEC2A, CLEC2B, CLEC2D, CLEC2L, CLEC4A, CLEC4C, CLEC4D, CLEC4E, CLEC4F, CLEC4G, CLEC4M, CLEC5A, CLEC6A, CLEC7A, CLEC9A, CLECL1P, CLGN, CLIC1, CLIC2, CLIC3, CLIC4, CLIC5, CLIC6, CLMN, CLMP, CLN3, CLN5, CLN6, CLN8, CLPTM1, CLPTM1L, CLRN1, CLRN2, CLRN3, CLSTN1, CLSTN2, CLSTN3, CLTRN, CMKLR1, CMKLR2, CMTM1, CMTM2, CMTM3, CMTM4, CMTM5, CMTM6, CMTM7, CMTM8, CNEP1R1
CNGA1, CNGA2, CNGA3, CNGA4, CNGB1, CNGB3, CNIH1, CNIH2, CNIH3, CNIH4, CNMD, CNNM1, CNNM2, CNNM3, CNNM4, CNPPD1, CNR1, CNR2, CNST, CNTNAP1, CNTNAP2, CNTNAP3, CNTNAP3B, CNTNAP4, CNTNAP5, COA1, COA3, COL13A1, COL17A1, COL23A1, COL25A1, COLCA1, COLEC12, COMT, COMTD1, COQ2, COQ8A, COQ8B, CORIN, COX10, COX11, COX14, COX15, COX16, COX18, COX20, COX4I1, COX4I2, COX6A1, COX6A2
COX6C, COX7A1, COX7A2, COX7A2L, COX7B, COX7B2, COX7C, COX8A, COX8C, CPD, CPLANE1, CPT1A, CPT1B, CPT1C, CR1, CR2, CRB1, CRB2, CRB3, CREB3, CREB3L1, CREB3L2, CREB3L3, CREB3L4, CRELD1, CRHR1, CRHR2, CRIM1, CRLF2, CRLS1, CRTAM, CSF1, CSF1R, CSF2RA, CSF2RB, CSF3R, CSGALNACT1, CSGALNACT2, CSMD1, CSMD2, CSMD3, CSPG4, CSPG5, CT83, CTAGE1, CTAGE15, CTAGE4, CTAGE6, CTAGE8, CTAGE9
CTDNEP1, CTLA4, CTNS, CTXN1, CTXN2, CTXN3, CTXND1, CTXND2, CUX1, CUZD1, CWH43, CX3CL1, CX3CR1, CXADR, CXCL16, CXCR1, CXCR2, CXCR3, CXCR4, CXCR5, CXCR6, CXorf1, CXorf66, CYB561, CYB561A3, CYB561D1, CYB561D2, CYB5A, CYB5B, CYB5R1, CYBA, CYBB, CYBC1, CYBRD1, CYC1, CYP19A1, CYP20A1, CYP26C1, CYP2D7, CYP2U1, CYP39A1, CYP3A4, CYP46A1, CYP4F11, CYP4F12, CYP4F22, CYP4F3, CYP4F8, CYP4V2, CYP4X1
CYP4Z1, CYP4Z2P, CYP51A1, CYP7A1, CYP7B1, CYP8B1, CYSLTR1, CYSLTR2, CYSTM1, CYYR1, DAD1, DAG1, DAGLA, DAGLB, DBH, DCAF17, DCBLD1, DCBLD2, DCC, DCD, DCHS1, DCHS2, DCST1, DCST2, DCSTAMP, DCT, DDOST, DDR1, DDR2, DDRGK1, DEGS1, DEGS2, DENND5B, DERL1, DERL2, DERL3, DGAT1, DGAT2, DGAT2L6, DGCR2, DGKE, DHCR24, DHCR7, DHODH, DHRS3, DHRS7B, DIO1, DIO2, DIO3, DIPK1A
DIPK1B, DIPK1C, DISP1, DISP2, DISP3, DLK1, DLK2, DLL1, DLL3, DLL4, DMAC1, DMPK, DNAJB12, DNAJB14, DNAJC1, DNAJC14, DNAJC15, DNAJC16, DNAJC18, DNAJC19, DNAJC22, DNAJC25, DNAJC30, DNAJC4, DNER, DOLK, DOLPP1, DPAGT1, DPM2, DPM3, DPP10, DPP4, DPP6, DPY19L1, DPY19L2, DPY19L2P1, DPY19L2P2, DPY19L3, DPY19L4, DRAM1, DRAM2, DRD1, DRD2, DRD3, DRD4, DRD5, DSC1, DSC2, DSC3, DSCAM
DSCAML1, DSE, DSEL, DSG1, DSG2, DSG3, DSG4, DST, DUOX1, DUOX2, DUOXA1, DUOXA2, DYNAP, DYSF, EBAG9, EBP, EBPL, ECE1, ECE2, ECEL1, ECSCR, EDA, EDA2R, EDAR, EDEM1, EDNRA, EDNRB, EEF1AKMT4-ECE2, EFNB1, EFNB2, EFNB3, EGF, EGFR, EI24, EIF2AK3, ELAPOR1, ELAPOR2, ELFN1, ELFN2, ELOVL1, ELOVL2, ELOVL3, ELOVL4, ELOVL5, ELOVL6, ELOVL7, EMB, EMC1, EMC10, EMC3
EMC4, EMC6, EMC7, EMCN, EMD, EMP1, EMP2, EMP3, ENG, ENPEP, ENPP1, ENPP3, ENPP4, ENPP5, ENPP7, ENTPD1, ENTPD2, ENTPD3, ENTPD4, ENTPD6, ENTPD7, ENTPD8, ENTREP1, ENTREP2, ENTREP3, EPCAM, EPGN, EPHA1, EPHA10, EPHA2, EPHA3, EPHA4, EPHA5, EPHA6, EPHA7, EPHA8, EPHB1, EPHB2, EPHB3, EPHB4, EPHB6, EPHX1, EPHX3, EPHX4, EPOR, EQTN, ERAP1, ERAP2, ERBB2, ERBB3
ERBB4, EREG, ERG28, ERGIC1, ERGIC2, ERGIC3, ERLIN1, ERLIN2, ERLN, ERMAP, ERMARD, ERMP1, ERN1, ERN2, ERVFC1, ERVFRD-1, ERVK-18, ERVK-19, ERVK-21, ERVK-24, ERVK-25, ERVK-6, ERVK-7, ERVK-8, ERVK-9, ERVK13-1, ERVMER34-1, ERVPABLB-1, ERVS71-1, ERVV-1, ERVV-2, ERVW-1, ESAM, ESR1, ESYT1, ESYT2, ESYT3, EVA1A, EVA1B, EVA1C, EVC, EVC2, EVI2A, EVI2B, EXD2, EXT1, EXT2, EXTL1, EXTL2, EXTL3
F11R, F2R, F2RL1, F2RL2, F2RL3, F3, FA2H, FAAH, FAAH2, FADS1, FADS2, FADS2B, FADS3, FADS6, FAIM2, FAM118A, FAM151A, FAM156A, FAM162A, FAM162B, FAM163A, FAM163B, FAM168B, FAM171A1, FAM171A2, FAM171B, FAM174A, FAM174B, FAM174C, FAM187A, FAM187B, FAM200A, FAM209A, FAM209B, FAM20B, FAM20C, FAM210A, FAM210B, FAM234A, FAM234B, FAM241A, FAM241B, FAM87A, FAM8A1, FAP, FAR1, FAR2, FAS, FASLG, FAT1
FAT2, FAT3, FAT4, FATE1, FAXC, FAXDC2, FBXW7-AS1, FCAMR, FCAR, FCER1A, FCER1G, FCER2, FCGR1A, FCGR1BP, FCGR2A, FCGR2B, FCGR2C, FCGR3A, FCGRT, FCMR, FCRL1, FCRL2, FCRL3, FCRL4, FCRL5, FCRL6, FDFT1, FER1L5, FER1L6, FFAR1, FFAR2, FFAR3, FFAR4, FGFR1, FGFR2, FGFR3, FGFR4, FGFRL1, FIBCD1, FICD, FIMP, FIS1, FITM1, FITM2, FKBP11, FKBP8, FKRP, FKTN, FLRT1, FLRT2
FLRT3, FLT1, FLT3, FLT3LG, FLT4, FLVCR1, FLVCR2, FMO1, FMO2, FMO3, FMO4, FMO5, FMO6P, FMR1NB, FNDC10, FNDC3A, FNDC3B, FNDC4, FNDC5, FNDC9, FOLH1, FOXRED1, FPR1, FPR2, FPR3, FRAS1, FREM2, FREY1, FRMD3, FRMD5, FRRS1, FRRS1L, FSHR, FUNDC1, FUNDC2, FURIN, FUT1, FUT10, FUT11, FUT2, FUT3, FUT4, FUT5, FUT6, FUT7, FUT8, FUT9, FXYD1, FXYD2, FXYD3
FXYD4, FXYD5, FXYD6, FXYD6P3, FXYD7, FZD1, FZD10, FZD2, FZD3, FZD4, FZD5, FZD6, FZD7, FZD8, FZD9, G6PC1, G6PC2, G6PC3, GABBR1, GABBR2, GABRA1, GABRA2, GABRA3, GABRA4, GABRA5, GABRA6, GABRB1, GABRB2, GABRB3, GABRD, GABRE, GABRG1, GABRG2, GABRG3, GABRP, GABRQ, GABRR1, GABRR2, GABRR3, GAFA1, GAL3ST1, GAL3ST2, GAL3ST3, GAL3ST4, GALNT1, GALNT10, GALNT11, GALNT12, GALNT13, GALNT14
GALNT15, GALNT16, GALNT17, GALNT18, GALNT2, GALNT3, GALNT4, GALNT5, GALNT6, GALNT7, GALNT8, GALNT9, GALNTL5, GALNTL6, GALR1, GALR2, GALR3, GAPT, GASK1B, GBGT1, GCGR, GCNT1, GCNT2, GCNT3, GCNT4, GCNT7, GDAP1, GDE1, GDPD1, GDPD2, GDPD3, GDPD4, GDPD5, GET1, GFRAL, GFY, GGCX, GGT1, GGT3P, GGT5, GGT6, GGT7, GGTA1, GHITM, GHR, GHRHR, GHSR, GIMAP1, GIMAP5, GINM1
GIPR, GJA1, GJA10, GJA3, GJA4, GJA5, GJA8, GJA9, GJB1, GJB2, GJB3, GJB4, GJB5, GJB6, GJB7, GJC1, GJC2, GJC3, GJD2, GJD3, GJD4, GJE1, GK, GK2, GLCE, GLDN, GLG1, GLIPR1, GLIPR1L2, GLMP, GLP1R, GLP2R, GLRA1, GLRA2, GLRA3, GLRB, GLT6D1, GLT8D1, GLT8D2, GNPTAB, GNRHR, GNRHR2, GOLGA5, GOLGB1, GOLIM4, GOLM1, GOLM2, GOLT1A, GOLT1B, GOSR1
GOSR2, GP1BA, GP1BB, GP5, GP6, GP9, GPA33, GPAA1, GPAT2, GPAT3, GPAT4, GPBAR1, GPER1, GPM6A, GPM6B, GPNMB, GPR101, GPR107, GPR108, GPR119, GPR12, GPR132, GPR135, GPR137, GPR137B, GPR137C, GPR139, GPR141, GPR142, GPR143, GPR146, GPR148, GPR149, GPR15, GPR150, GPR151, GPR152, GPR153, GPR155, GPR156, GPR157, GPR158, GPR160, GPR161, GPR162, GPR17, GPR171, GPR173, GPR174, GPR176
GPR179, GPR18, GPR180, GPR182, GPR183, GPR19, GPR20, GPR21, GPR22, GPR25, GPR26, GPR27, GPR3, GPR31, GPR32, GPR32P1, GPR33, GPR34, GPR35, GPR37, GPR37L1, GPR39, GPR4, GPR42, GPR45, GPR50, GPR52, GPR55, GPR6, GPR61, GPR62, GPR63, GPR65, GPR68, GPR75, GPR78, GPR82, GPR83, GPR84, GPR85, GPR87, GPR88, GPR89A, GPR89B, GPRC5A, GPRC5B, GPRC5C, GPRC5D, GPRC6A, GPX8
GRAMD1A, GRAMD1B, GRAMD1C, GRAMD2A, GRAMD4, GREB1, GREB1L, GRIA1, GRIA2, GRIA3, GRIA4, GRID1, GRID2, GRIK1, GRIK2, GRIK3, GRIK4, GRIK5, GRIN1, GRIN2A, GRIN2B, GRIN2C, GRIN2D, GRIN3A, GRIN3B, GRINA, GRM1, GRM2, GRM3, GRM4, GRM5, GRM6, GRM7, GRM8, GRPR, GSDMA, GSDMB, GSDMC, GSDMD, GSDME, GSG1, GSG1L, GSG1L2, GTSCR1, GUCY2C, GUCY2D, GUCY2F, GXYLT1, GXYLT2, GYPA
GYPB, GYPC, GYPE, HACD1, HACD2, HACD3, HACD4, HAS1, HAS2, HAS3, HAVCR1, HAVCR2, HBEGF, HCAR1, HCAR2, HCAR3, HCN1, HCN2, HCN3, HCN4, HCRTR1, HCRTR2, HCST, HECTD4, HEG1, HEPACAM, HEPACAM2, HEPH, HEPHL1, HERPUD1, HERPUD2, HERVK, HFE, HGSNAT, HHAT, HHATL, HHLA2, HIDE1, HIGD1A, HIGD1B, HIGD1C, HIGD2A, HIGD2B, HILPDA, HLA-A, HLA-B, HLA-C, HLA-DMA, HLA-DMB, HLA-DOA
HLA-DOB, HLA-DPA1, HLA-DPB1, HLA-DQA1, HLA-DQA2, HLA-DQB1, HLA-DQB2, HLA-DRA, HLA-DRB1, HLA-DRB3, HLA-DRB4, HLA-DRB5, HLA-E, HLA-F, HLA-G, HLA-H, HM13, HMGCR, HMOX1, HMOX2, HPN, HRCT1, HRH1, HRH2, HRH3, HRH4, HRK, HS2ST1, HS3ST2, HS3ST3A1, HS3ST3B1, HS3ST4, HS3ST5, HS3ST6, HS6ST1, HS6ST2, HS6ST3, HSD11B1, HSD17B12, HSD17B2, HSD17B7, HSD3B1, HSD3B2, HSD3B7, HTR1A, HTR1B, HTR1D, HTR1E, HTR1F, HTR2A
HTR2B, HTR2C, HTR3A, HTR3B, HTR3C, HTR3D, HTR3E, HTR4, HTR5A, HTR6, HTR7, HTRA2, HVCN1, HYAL4, ICAM1, ICAM2, ICAM3, ICAM4, ICAM5, ICMT, ICOS, ICOSLG, IER3, IER3IP1, IFI27, IFI27L1, IFI27L2, IFI6, IFITM1, IFITM10, IFITM2, IFITM3, IFITM5, IFNAR1, IFNAR2, IFNGR1, IFNGR2, IFNLR1, IGDCC3, IGDCC4, IGF1R, IGF2R, IGFLR1, IGHA1, IGHA2, IGHD, IGHE, IGHG1, IGHG2, IGHG3
IGHG4, IGHM, IGSF1, IGSF11, IGSF23, IGSF3, IGSF5, IGSF6, IGSF8, IGSF9, IGSF9B, IKBIP, IL10RA, IL10RB, IL11RA, IL12RB1, IL12RB2, IL13RA1, IL13RA2, IL15RA, IL17RA, IL17RB, IL17RC, IL17RD, IL17RE, IL18R1, IL18RAP, IL1R1, IL1R2, IL1RAP, IL1RAPL1, IL1RAPL2, IL1RL1, IL1RL2, IL20RA, IL20RB, IL21R, IL22RA1, IL23R, IL27RA, IL2RA, IL2RB, IL2RG, IL31RA, IL3RA, IL4R, IL5RA, IL6R, IL6ST, IL7R
IL9R, ILDR1, ILDR2, ILVBL, IMMP2L, IMMT, IMPG2, INAFM1, INAFM2, INSIG1, INSIG2, INSR, INSRR, INTS1, INTS2, INTS5, IRAG1, IRAG2, ISLR2, ITFG1, ITGA1, ITGA10, ITGA11, ITGA2, ITGA2B, ITGA3, ITGA4, ITGA5, ITGA6, ITGA7, ITGA8, ITGA9, ITGAD, ITGAE, ITGAL, ITGAM, ITGAV, ITGAX, ITGB1, ITGB2, ITGB3, ITGB4, ITGB5, ITGB6, ITGB7, ITGB8, ITM2A, ITM2B, ITM2C, ITPR1
ITPR2, ITPR3, ITPRIP, ITPRIPL1, ITPRIPL2, IYD, IZUMO1, IZUMO2, IZUMO3, JAG1, JAG2, JAGN1, JAM2, JAM3, JAML, JKAMP, JPH1, JPH2, JPH3, JPH4, JTB, KANTR, KASH5, KCNA1, KCNA10, KCNA2, KCNA3, KCNA4, KCNA5, KCNA6, KCNA7, KCNB1, KCNB2, KCNC1, KCNC2, KCNC3, KCNC4, KCND1, KCND2, KCND3, KCNE1, KCNE2, KCNE3, KCNE4, KCNE5, KCNF1, KCNG1, KCNG2, KCNG3, KCNG4
KCNH1, KCNH2, KCNH3, KCNH4, KCNH5, KCNH6, KCNH7, KCNH8, KCNJ1, KCNJ10, KCNJ11, KCNJ12, KCNJ13, KCNJ14, KCNJ15, KCNJ16, KCNJ18, KCNJ2, KCNJ3, KCNJ4, KCNJ5, KCNJ6, KCNJ8, KCNJ9, KCNK1, KCNK10, KCNK12, KCNK13, KCNK15, KCNK16, KCNK17, KCNK18, KCNK2, KCNK3, KCNK4, KCNK5, KCNK6, KCNK7, KCNK9, KCNMA1, KCNMB1, KCNMB2, KCNMB3, KCNMB4, KCNN1, KCNN2, KCNN3, KCNN4, KCNQ1, KCNQ2
KCNQ3, KCNQ4, KCNQ5, KCNS1, KCNS2, KCNS3, KCNT1, KCNT2, KCNU1, KCNV1, KCNV2, KCT2, KDELR1, KDELR2, KDELR3, KDR, KDSR, KEL, KHDC1, KIAA0040, KIAA0319, KIAA0319L, KIAA1549, KIAA1549L, KIAA2013, KIDINS220, KIR2DL1, KIR2DL2, KIR2DL3, KIR2DL4, KIR2DL5A, KIR2DL5B, KIR2DS1, KIR2DS2, KIR2DS3, KIR2DS4, KIR2DS5, KIR3DL1, KIR3DL2, KIR3DL3, KIR3DS1, KIRREL1, KIRREL2, KIRREL3, KISS1R, KIT, KITLG, KL, KLB, KLHDC7A
KLRB1, KLRC1, KLRC2, KLRC3, KLRC4, KLRD1, KLRF1, KLRF2, KLRG1, KLRG2, KLRK1, KMO, KNCN, KREMEN1, KREMEN2, KRT10-AS1, KRTCAP2, KRTCAP3, KTN1, L1CAM, LAG3, LAIR1, LAMP1, LAMP2, LAMP3, LAMP5, LAPTM4A, LAPTM4B, LAPTM5, LARGE1, LARGE2, LASP1NB, LAT, LAT2, LAX1, LAYN, LBR, LCLAT1, LCT, LCTL, LDAF1, LDLR, LDLRAD1, LDLRAD2, LDLRAD3, LDLRAD4, LEMD1, LEMD2, LEMD3, LEPR
LEPROT, LEPROTL1, LETM1, LETM2, LETMD1, LFNG, LGR4, LGR5, LGR6, LHCGR, LHFPL1, LHFPL2, LHFPL3, LHFPL4, LHFPL5, LHFPL6, LHFPL7, LIFR, LILRA1, LILRA2, LILRA4, LILRA5, LILRA6, LILRB1, LILRB2, LILRB3, LILRB4, LILRB5, LIM2, LIME1, LINC00052, LINC00301, LINC00477, LINC00596, LINC00862, LINC02912, LINGO1, LINGO2, LINGO3, LINGO4, LMAN1, LMAN1L, LMAN2, LMAN2L, LMBR1, LMBR1L, LMBRD1, LMBRD2, LMF1, LMF2
LMTK2, LMTK3, LNPEP, LNPK, LPAR1, LPAR2, LPAR3, LPAR4, LPAR5, LPAR6, LPCAT1, LPCAT2, LPCAT3, LPCAT4, LPGAT1, LRAT, LRBA, LRCH4, LRFN1, LRFN2, LRFN3, LRFN4, LRFN5, LRIG1, LRIG2, LRIG3, LRIT1, LRIT2, LRIT3, LRP1, LRP10, LRP11, LRP12, LRP1B, LRP2, LRP3, LRP4, LRP5, LRP6, LRP8, LRRC15, LRRC19, LRRC24, LRRC25, LRRC26, LRRC3, LRRC32, LRRC37A, LRRC37A2, LRRC37A3
LRRC37B, LRRC38, LRRC3B, LRRC3C, LRRC4, LRRC4B, LRRC4C, LRRC52, LRRC53, LRRC55, LRRC59, LRRC66, LRRC70, LRRC8A, LRRC8B, LRRC8C, LRRC8D, LRRC8E, LRRN1, LRRN2, LRRN3, LRRN4, LRRN4CL, LRRTM1, LRRTM2, LRRTM3, LRRTM4, LRTM1, LRTM2, LSMEM1, LSMEM2, LSR, LST1, LTB, LTB4R, LTB4R2, LTBR, LTC4S, LTK, LVRN, LY6G6F, LY75, LY9, LYSET, LYSMD3, LYSMD4, LYVE1, M6PR, MACO1, MADCAM1
MAG, MAGT1, MAJIN, MAL, MAL2, MALL, MALRD1, MAMDC4, MAN1A1, MAN1A2, MAN1B1, MAN1C1, MAN2A1, MAN2A2, MANBAL, MANEA, MANEAL, MANSC1, MANSC4, MAOA, MAOB, MARCHF1, MARCHF11, MARCHF2, MARCHF3, MARCHF4, MARCHF5, MARCHF6, MARCHF8, MARCHF9, MARCO, MARVELD1, MARVELD2, MARVELD3, MAS1, MAS1L, MAVS, MBOAT1, MBOAT2, MBOAT4, MBOAT7, MBTPS1, MBTPS2, MC1R, MC2R, MC3R, MC4R, MC5R, MCAM, MCEMP1
MCHR1, MCHR2, MCL1, MCOLN1, MCOLN2, MCOLN3, MCTP1, MCTP2, MCU, MCUB, MCUR1, MEGF10, MEGF11, MEGF8, MEGF9, MEP1A, MEP1B, MERTK, MEST, MET, METTL25B, MFAP3, MFAP3L, MFF, MFN1, MFN2, MFNG, MFRP, MFSD1, MFSD10, MFSD11, MFSD12, MFSD13A, MFSD14A, MFSD14B, MFSD14CP, MFSD2A, MFSD2B, MFSD3, MFSD4A, MFSD4B, MFSD5, MFSD6, MFSD6L, MFSD8, MFSD9, MGAM, MGAM2, MGARP, MGAT1
MGAT2, MGAT3, MGAT4A, MGAT4B, MGAT4C, MGAT4D, MGAT5, MGAT5B, MGST1, MGST2, MGST3, MIA2, MIA3, MICA, MICB, MICOS10, MICOS13, MIEF1, MIEF2, MIGA1, MIGA2, MILR1, MINAR1, MINAR2, MIP, MIR17HG, MISFA, MLANA, MLC1, MLEC, MLNR, MMD, MMD2, MME, MMEL1, MMGT1, MMP14, MMP15, MMP16, MMP23B, MMP24, MOG, MOGAT1, MOGAT2, MOGAT3, MOGS, MOSMO, MOSPD1, MOSPD2, MOSPD3
MOXD1, MPC1, MPC1L, MPC2, MPDU1, MPEG1, MPIG6B, MPL, MPPE1, MPV17, MPV17L, MPV17L2, MPZ, MPZL1, MPZL2, MPZL3, MR1, MRAP, MRAP2, MRC1, MRC2, MRGPRD, MRGPRE, MRGPRF, MRGPRG, MRGPRX1, MRGPRX2, MRGPRX3, MRGPRX4, MRLN, MROH7, MRS2, MS4A1, MS4A10, MS4A12, MS4A13, MS4A14, MS4A15, MS4A18, MS4A2, MS4A3, MS4A4A, MS4A4E, MS4A5, MS4A6A, MS4A6E, MS4A7, MS4A8, MSLNL, MSMO1
MSR1, MST1R, MT-ATP6, MT-ATP8, MT-CO1, MT-CO2, MT-CO3, MT-CYB, MT-ND1, MT-ND2, MT-ND3, MT-ND4, MT-ND4L, MT-ND5, MT-ND6, MTARC1, MTCH1, MTCH2, MTCL3, MTDH, MTFP1, MTLN, MTNAP1, MTNR1A, MTNR1B, MTX1, MUC1, MUC12, MUC13, MUC15, MUC16, MUC17, MUC21, MUC22, MUC3A, MUC3B, MUC4, MUCL3, MUL1, MUSK, MXRA7, MXRA8, MYADM, MYADML2, MYMK, MYMX, MYO9A, MYOF, MYORG, MYRF
MYRFL, NAALAD2, NAALADL1, NAALADL2, NAGPA, NALCN, NALF1, NALF2, NAT14, NAT8, NAT8B, NAT8L, NCAM1, NCAM2, NCEH1, NCKAP1, NCKAP1L, NCLN, NCMAP, NCR1, NCR2, NCR3, NCR3LG1, NCSTN, NDC1, NDFIP1, NDFIP2, NDST1, NDST2, NDST3, NDST4, NDUFA1, NDUFA11, NDUFA13, NDUFA3, NDUFA4, NDUFB1, NDUFB11, NDUFB3, NDUFB4, NDUFB5, NDUFB6, NDUFB8, NDUFC1, NDUFC2, NDUFC2-KCTD14, NECTIN1, NECTIN2, NECTIN3, NECTIN4
NEMP1, NEMP2, NEO1, NETO1, NETO2, NFAM1, NFASC, NFE2L1, NFXL1, NGFR, NINJ1, NINJ2, NIPA1, NIPA2, NIPAL1, NIPAL2, NIPAL3, NIPAL4, NKAIN1, NKAIN2, NKAIN3, NKAIN4, NKG7, NKPD1, NLGN1, NLGN2, NLGN3, NLGN4X, NLGN4Y, NMBR, NMUR1, NMUR2, NNT, NOC4L, NOMO1, NOMO2, NOMO3, NOTCH1, NOTCH2, NOTCH3, NOTCH4, NOX1, NOX3, NOX4, NOX5, NPBWR1, NPBWR2, NPC1, NPC1L1, NPDC1
NPFFR1, NPFFR2, NPHS1, NPIPB11, NPIPB12, NPIPB13, NPIPB3, NPIPB4, NPIPB5, NPR1, NPR2, NPR3, NPSR1, NPTN, NPTXR, NPY1R, NPY2R, NPY4R, NPY4R2, NPY5R, NPY6R, NRAC, NRCAM, NRG1, NRG2, NRG3, NRG4, NRM, NRP1, NRP2, NRROS, NRSN1, NRSN2, NRXN1, NRXN2, NRXN3, NSDHL, NSG1, NSG2, NTRK1, NTRK2, NTRK3, NTSR1, NTSR2, NUP210, NUP210L, NUS1, NXPE2, NYNRIN, OCA2
OCLN, OCSTAMP, ODF4, ODR4, OGFOD3, OLR1, OMA1, OPA1, OPALIN, OPN1LW, OPN1MW, OPN1MW2, OPN1MW3, OPN1SW, OPN3, OPN4, OPN5, OPRD1, OPRK1, OPRL1, OPRM1, OR10A2, OR10A3, OR10A4, OR10A5, OR10A6, OR10A7, OR10AC1, OR10AD1, OR10AG1, OR10C1, OR10D3, OR10D4P, OR10G2, OR10G3, OR10G4, OR10G6, OR10G7, OR10G8, OR10G9, OR10H1, OR10H2, OR10H3, OR10H4, OR10H5, OR10J1, OR10J3, OR10J4, OR10J5, OR10J6P